# MYCL (MYCL proto-oncogene, bHLH transcription factor)

Organism: Homo sapiens
Source: CollecTRI
Content: signed transcription factor to target gene interactions collected from curated and text-mined resources

Repressed targets (1):
- KCNQ4 (potassium voltage-gated channel subfamily Q member 4): GEREDB; PMID 9126484

Targets with no sign in the literature, counted as activated by default (1):
- RLF (RLF zinc finger): ExTRI; PMID 7970711
